Positive regulation of insulin secretion 7 (Mouse)
GO-CAM causal activity model. Organism: Mus musculus.

Activities in causal order:
1. receptor ligand activity, enabled by Gcg [PMID 19602537]
   part of: adenylate cyclase-activating G protein-coupled receptor signaling pathway [PMID 18987435]
   directly positively regulates (+) step 2 (Glp1r glucagon-like peptide 1 receptor activity)
2. glucagon-like peptide 1 receptor activity, enabled by Glp1r [PMID 25830090]
   occurs in: plasma membrane [PMID 25830090]
   part of: adenylate cyclase-activating G protein-coupled receptor signaling pathway [PMID 15111503, PMID 25830090]
   directly positively regulates (+) step 3 (Gnas adenylate cyclase activator activity)
3. adenylate cyclase activator activity, enabled by Gnas [PMID 19423757]
   occurs in: plasma membrane [PMID 9016340]
   part of: adenylate cyclase-activating G protein-coupled receptor signaling pathway [PMID 33196462]
   directly positively regulates (+) step 4 (Adcy8 adenylate cyclase activity)
4. adenylate cyclase activity, enabled by Adcy8 [PMID 10864938]
   occurs in: cytosol
   output: 3',5'-cyclic AMP(1-)
   part of: adenylate cyclase-activating G protein-coupled receptor signaling pathway [PMID 21046358]
   directly negatively regulates (-) step 5 (Prkar1a cAMP-dependent protein kinase inhibitor activity)
5. cAMP-dependent protein kinase inhibitor activity, enabled by Prkar1a [PMID 21356520, PMID 22112814]
   part of: adenylate cyclase-activating G protein-coupled receptor signaling pathway [PMID 21356520]
   small-molecule inhibitor (-): 3',5'-cyclic AMP(1-)
   directly negatively regulates (-) step 6 (Prkaca cAMP-dependent protein kinase activity)
6. cAMP-dependent protein kinase activity, enabled by Prkaca [PMID 23349500]
   part of: adenylate cyclase-activating G protein-coupled receptor signaling pathway [PMID 18040047, PMID 23349500, PMID 30301245]
   directly positively regulates (+) step 10 (Syt7 phosphatidylinositol-4,5-bisphosphate binding) [PMID 26216970]; ryanodine-sensitive calcium-release channel activity; step 8 (Snapin protein-macromolecule adaptor activity) [PMID 21356520]; step 7 (Creb1 DNA-binding transcription factor activity, RNA polymerase II-specific)
   negatively regulates (-) step 9 (Kcnj11 inward rectifier potassium channel activity)
7. DNA-binding transcription factor activity, RNA polymerase II-specific, enabled by Creb1
8. protein-macromolecule adaptor activity, enabled by Snapin [PMID 21356520]
   part of: insulin secretion [PMID 21356520]
9. inward rectifier potassium channel activity, enabled by Kcnj11 [PMID 33196462]
10. phosphatidylinositol-4,5-bisphosphate binding, enabled by Syt7 [PMID 12860971]
   part of: insulin secretion [PMID 26216970]
11. adenylate cyclase-activating G protein-coupled receptor signaling pathway
   positively regulates (+) insulin secretion

Gene products: Adcy8, Creb1, Gcg, Glp1r, Gnas, Kcnj11, Prkaca, Prkar1a, Snapin, Syt7